Automatic matches of the figure's words to Homo sapiens gene names (unchecked): MYD88, SYK, TRAF6

Caption: (A) Toll-like receptors (TLRs) signal through the adaptor molecule myeloid differentiation primary response gene (MyD88) to activate a kinase cascade, resulting in the activation of nuclear factor κB (NFκB) and p38. This pathway leads to the activation of transcription factors that have the potential to bind to the interleukin 10 promoter. In resting cells, this promoter is inaccessible to these transcription factors because it is tightly packed in chromatin. (B) The ligation of Fcγ receptors signals through a different protein kinase, Syk, to activate extracellular signal-regulated kinase (ERK). This pathway leads to the phosphorylation of chromatin, making the promoter accessible to transcription factors. IRAK= interleukin-1 receptor associated kinase. TRAF6=TNF receptor-associated factor 6. I K=IκB kinase. NEMO=NFκB essential modulator. PKC=protein kinase C.
Paper: Intrinsic antibody-dependent enhancement of microbial infection in macrophages: disease regulation by immune complexes. Scott B Halstead, et al. Lancet Infect Dis. ;10(10):712-722. PMC3057165, F1
Pathway figure: Pathways by which toll-like-receptor signals and ligation of FcG receptor lead to the production of interleukin
